Reaction: H2O + Methyl salicylate <-> Methanol + Salicylate (SABIO-RK)

Arabidopsis thaliana: Carboxylic ester hydrolases (EC 3.1.1), MES9 (O23171). Source: Identification of likely orthologs of tobacco salicylic acid-binding protein 2 and their role in systemic acquired resistance in Arabidopsis thaliana (PMID 18643994).
  - H2O + Methyl salicylate => Salicylate + Methanol; recombinant; 22 °C; Km(Methyl salicylate) 0.0001471 M, concentration(unknown compound) 3e-05 mg/ml, specific enz. activity 0.0004313 ± 9.517e-05 mol s^-1 g^-1, kcat 0.0137 s^-1
  - H2O + Methyl salicylate => Methanol + Salicylate; rate law Product inhibition; recombinant; 22 °C; Ki(Salicylate) 8.6e-06 M, concentration(Salicylate) 0 to 4e-05 M, Km(Methyl salicylate) 0.0001377 M, concentration(Methyl salicylate) 1e-05 to 0.001 M
Arabidopsis thaliana: Carboxylic ester hydrolases (EC 3.1.1), MES1 (Q8S8S9). Source: Identification of likely orthologs of tobacco salicylic acid-binding protein 2 and their role in systemic acquired resistance in Arabidopsis thaliana (PMID 18643994).
  - Methyl salicylate + H2O => Methanol + Salicylate; recombinant; 22 °C; Km(Methyl salicylate) 5.73e-05 M, specific enz. activity 0.000482 ± 7.883e-05 mol s^-1 g^-1, concentration(unknown compound) 3e-05 mg/ml, kcat 0.0124 s^-1
  - Methyl salicylate + H2O => Salicylate + Methanol; rate law Competitive product inhibition; recombinant; 22 °C; Ki(Salicylate) 8.3e-06 M, concentration(Methyl salicylate) 1e-05 to 0.001 M, concentration(Salicylate) 0 to 4e-05 M, Km(Methyl salicylate) 4.98e-05 M
Nicotiana tabacum: Carboxylic ester hydrolases (EC 3.1.1), SABP2 (Q6RYA0). Source: Structural and biochemical studies identify tobacco SABP2 as a methyl salicylate esterase and implicate it in plant innate immunity (PMID 15668381).
  - H2O + Methyl salicylate => Salicylate + Methanol; recombinant; pH 7, 22 °C; kcat 0.45 s^-1, concentration(Methyl salicylate) 0 to 0.0001 M, Km(Methyl salicylate) 8.6e-06 M
Nicotiana tabacum: Carboxylic ester hydrolases (EC 3.1.1), SABP2 (Q6RYA0). Source: Identification of likely orthologs of tobacco salicylic acid-binding protein 2 and their role in systemic acquired resistance in Arabidopsis thaliana (PMID 18643994).
  - H2O + Methyl salicylate => Salicylate + Methanol; rate law Competitive product inhibition; recombinant; 22 °C; concentration(Salicylate) 0 to 4e-05 M, Ki(Salicylate) 1.64e-05 M, concentration(Methyl salicylate) 1e-05 to 0.001 M